5beta-cholestane-3alpha,7alpha,12alpha,26-tetrol (Homo sapiens): relations recorded in Recon X
These relations were computed from reaction records, so a cited paper may support only one of the underlying steps.

5beta-cholestane-3alpha,7alpha,12alpha,26-tetrol is produced from 5beta-cholestane-3alpha,7alpha,12alpha-triol [PMID 271969, 1591235, 1708392, 2019602, 4026854, 7077149 and 1 more].
5beta-cholestane-3alpha,7alpha,12alpha,26-tetrol is used to produce 3alpha,7alpha,12alpha-trihydroxy-5beta-cholestan-26-al [PMID 1708392, 9660774]; 5beta-cholestane-3alpha,7alpha,12alpha-triol [PMID 271969, 1591235, 4026854, 7077149].